Drug: Tisokinase (JAN)
KEGG drug D08609

[Properties]
Formula: C2569H3896N746O783S39
Exact mass: 58971.7085
Mol weight: 59009.58

[Efficacy]
Anticoagulant, Thrombolytic, Tissue plasminogen activator (t-PA)

[Interactions]
DDI search

[Class]
Blood modifier agent
DG01950  Antithrombotic agent
DG01707  Fibrinolytic
DG01664  Tissue plasminogen activator (t-PA)

[Classification]
Drug groups > Blood modifier agent > DG01950  Antithrombotic agent > DG01707  Fibrinolytic > DG01664  Tissue plasminogen activator (t-PA)

[Comment]
Tissue plasminogen activator (t-PA)

[Cross-references]
CAS: 105913-11-9
PubChem: 96025293
» Japanese version   » Back
